# cyp51 (Sterol 14alpha-demethylase, P9WPP9), Mycobacterium tuberculosis H37Rv

Lipid metabolism enzyme curated in SwissLipids (SLP:000001161). Curated reactions: 2.

- 2 H+ + 24,25-dihydrolanosterol + 3 O2 + 3 NADPH => 4 H2O + formate + 4,4-dimethyl-8,14-cholestadien-3beta-ol + 3 NADP+ [RHEA:45961]
- 3 O2 + 3 NADPH + 2 H+ + obtusifoliol => 4alpha-methyl-5alpha-ergosta-8,14,24(28)-trien-3beta-ol + formate + 3 NADP+ + 4 H2O [RHEA:14918]